MYC-mediated mRNA cap methylation of Wnt/Beta-catenin signaling pathway transcripts
MYC Mediates mRNA Cap Methylation of Canonical Wnt/β-catenin Signaling Transcripts by Recruiting CDK7 and RNA Methyltransferase. Valeriya Posternak, et al. Mol Cancer Res. ;15(2):213-224. PMC5290160, F7

Model for MYC-mediated mRNA cap methylation of Wnt/β-catenin signaling pathway transcripts. MYC interacts with NuA4, composed of TRRAP, TIP60, and MRG15. MRG15 interacts with XPB, a component of TFIIH, bringing CDK7 in proximity to promoters and RNA Pol II. CDK7 phosphorylates S5 on the RNA Pol II CTD, which leads to the recruitment of RNGTT and RNMT/RAM. RNGTT caps nascent mRNA and RNMT mediates mRNA cap methylation.

Text mining of the figure suggests these Homo sapiens genes: CDK7, RNMT, TRRAP, MAX, MYC, POLI, GSK3B
